Curated chemical-gene interactions, Comparative Toxicogenomics Database
Organism: Rattus norvegicus

Interactions in context:
- [the compound co-treated with Cisplatin] results in decreased expression of CAT protein (PMID 37102204)
- the compound inhibits the reaction [Cisplatin results in decreased expression of CAT protein] (PMID 37102204)
- [the compound co-treated with Cisplatin] results in increased expression of LCN2 protein (PMID 37102204)
- the compound inhibits the reaction [Cisplatin results in increased expression of LCN2 protein] (PMID 37102204)
- [Cisplatin co-treated with the compound] results in decreased expression of NPHS1 protein (PMID 37102204)
- the compound inhibits the reaction [Cisplatin results in decreased expression of NPHS1 protein] (PMID 37102204)
- the compound inhibits the reaction [Cisplatin results in increased expression of RAC1 protein] (PMID 37102204)
- [Cisplatin co-treated with the compound] results in decreased expression of SYNPO protein (PMID 37102204)
- the compound inhibits the reaction [Cisplatin results in decreased expression of SYNPO protein] (PMID 37102204)

Effects on cell and tissue processes:
- the compound affects the reaction [Cisplatin affects creatinine metabolic process], in Urine (PMID 37102204)
- [Cisplatin co-treated with the compound] results in increased lipid oxidation, in Serum (PMID 37102204)
- [[Cisplatin co-treated with the compound] results in increased lipid oxidation] which results in increased abundance of Malondialdehyde, in Serum (PMID 37102204)
- the compound inhibits the reaction [[Cisplatin results in increased lipid oxidation] which results in increased abundance of Malondialdehyde], in Serum (PMID 37102204)

Compound: clemizole (MeSH C084582)
